hp26695 (BioModels MODEL2404260001): Sulfur metabolism
Organism: an unnamed organism
6 reactions and 3 genes.
The model assigns no subsystems; reactions are grouped by the KEGG pathway of their KEGG reaction, so a group may be only a fragment of its pathway.

reaction | equation | compartment | EC | gene rule | PMID
ADSK: Adenylyl-sulfate kinase | Adenosine 5'-phosphosulfate + ATP C10H12N5O13P3 => 3'-Phosphoadenylyl sulfate + ADP C10H12N5O10P2 + H+ | cytosol | 2.7.1.25 | - | -
PAPSR: Phosphoadenylyl-sulfate reductase (thioredoxin) | 3'-Phosphoadenylyl sulfate + Reduced thioredoxin => H+ + Adenosine 3',5'-bisphosphate + Sulfite + Oxidized thioredoxin | cytosol | 1.8.4.8 | - | -
SULR: Sulfite reductase (NADPH2) | Sulfite + 3 H+ + 3 NADPH <=> 3 H2O + Hydrogen sulfide + 3 NADP+ | cytosol | 1.8.1.2, 1.8.2.2 | - | -
CYSS: Cysteine synthase | O-Acetyl-L-serine + Hydrogen sulfide => Acetate + L-Cysteine | cytosol | 2.5.1.47, 2.5.1.65 | cysM [HP0107] | -
SHSL2r: O-succinylhomoserine lyase (H2S) | Hydrogen sulfide + O-Succinyl-L-homoserine <=> L-Homocysteine + Succinate | cytosol | 2.5.1.-, 2.5.1.48 | metB [HP0106] | -
SERAT: Serine O-acetyltransferase | Acetyl-CoA + L-Serine <=> O-Acetyl-L-serine + CoA | cytosol | 2.3.1.30 | cysE [HP1210] | -

Genes: cysM, metB, cysE